a cis,cis-delta11,29-3-hydroxyC48:2-[acp] (cpd28392) in ModelSEED biochemistry

formula C62H116N3O10PR2S, charge 0; SMILES *[NH2+][C@@H](COP(=O)([O-])OCC(C)(C)[C@@H](O)C(=O)NCCC(=O)NCCSC(=O)C[C@H](O)CCCCCCC/C=C\CCCCCCCCCCCCCCCC/C=C\CCCCCCCCCCCCCCCCCC)C(*)=O

Synonyms: a cis,cis-delta 11,29-3-hydroxy C48:2-[acyl-carrier-protein]; a cis,cis-delta11,29-3-hydroxy C48:2-[acp]; cis-cis-D11-29-3-hydroxyC48-2-ACPs

MetaCyc cis-cis-D11-29-3-hydroxyC48-2-ACPs

Formed in:
- NADPH + H+ + a cis,cis-delta11,29-3-oxo-C48:2-[acp] <=> NADP + a cis,cis-delta11,29-3-hydroxyC48:2-[acp] (rxn26707, EC 1.1.1.100)
Consumed in:
- a cis,cis-delta11,29-3-hydroxyC48:2-[acp] <=> H2O + a trans-delta2-cis,cis-delta11,29-C48:3-[acp] (rxn26713)